Caption: Potential impact of P. xanthii infection on the oxidative phosphorylation pathway of X. italicum. (Note: Red bold border indicates EC with significant differences; This Figure obtained according to https://www.kegg.jp/dbget-bin/www_bget?map00190)40–42
Paper: Metagenomic analysis of pathogenicity of puccinia xanthii on invasive plant xanthium italicum. Saiyaremu Halifu, et al. Sci Rep. 2025;15(NA). PMC12480629, F7
Pathway figure: Impact of P
